Reaction: S-Adenosyl-L-methionine + Cycloartenol <-> S-Adenosyl-L-homocysteine + 24-Methylenecycloartanol (SABIO-RK)

Glycine max: cycloartenol 24-C-methyltransferase (EC 2.1.1.142), Q43445. Source: Cyclobranol: a substrate for C25-methyl sterol side chains and potent mechanism-based inactivator of plant sterol methyltransferase (PMID 18590960).
  S-Adenosyl-L-methionine + Cycloartenol => 24-Methylenecycloartanol + S-Adenosyl-L-homocysteine; rate law Michaelis-Menten; recombinant; pH 7.5, 35 °C; concentration(unknown compound) 8e-07 M, concentration(Cycloartenol) 5e-06 to 0.0002 M, kcat 0.001 s^-1, concentration(S-Adenosyl-L-methionine) 5e-05 M, Km(Cycloartenol) 3e-05 M
  Cycloartenol + S-Adenosyl-L-methionine => S-Adenosyl-L-homocysteine + 24-Methylenecycloartanol; inhibited by Cyclobranol; rate law Competitive inhibition; recombinant; pH 7.5, 35 °C; concentration(S-Adenosyl-L-methionine) 0.0001 M, concentration(unknown compound) 4e-07 M, concentration(Cycloartenol) 1e-05 to 0.0001 M, Ki(Cyclobranol) 2.5e-05 M, concentration(Cyclobranol) 1e-05 to 5e-05 M
  S-Adenosyl-L-methionine + Cycloartenol => 24-Methylenecycloartanol + S-Adenosyl-L-homocysteine; inhibited by Cyclobranol
Glycine max: sterol 24-C-methyltransferase (EC 2.1.1.41), Q43445. Source: Biosynthesis of phytosterols. Kinetic mechanism for the enzymatic C-methylation of sterols (PMID 12807886).
  Cycloartenol + S-Adenosyl-L-methionine => S-Adenosyl-L-homocysteine + 24-Methylenecycloartanol; rate law Michaelis-Menten; recombinant; pH 7.5, 35 °C; kcat 0.01 s^-1, concentration(Cycloartenol) 5e-06 to 0.0002 M, concentration(S-Adenosyl-L-methionine) 5e-05 M, Vmax 1.133e-11 mol/s, Km(Cycloartenol) 3e-05 M
  Cycloartenol + S-Adenosyl-L-methionine => S-Adenosyl-L-homocysteine + 24-Methylenecycloartanol; rate law Michaelis-Menten; recombinant; pH 7.5, 35 °C; concentration(S-Adenosyl-L-methionine) 5e-06 to 0.0002 M, concentration(Cycloartenol) 5e-05 M, Km(S-Adenosyl-L-methionine) 3.2e-05 M, kcat 0.02 s^-1
  Cycloartenol + S-Adenosyl-L-methionine => 24-Methylenecycloartanol + S-Adenosyl-L-homocysteine; inhibited by 24beta-Methylcycloartanol; rate law Competitive inhibition; recombinant; pH 7.5, 35 °C; Ki(24beta-Methylcycloartanol) 2.5e-05 M, concentration(Cycloartenol) 5e-06 to 0.0002 M, concentration(S-Adenosyl-L-methionine) 5e-05 M
  S-Adenosyl-L-methionine + Cycloartenol => 24-Methylenecycloartanol + S-Adenosyl-L-homocysteine; inhibited by Sitosterol; rate law Competitive inhibition; recombinant; pH 7.5, 35 °C; Ki(Sitosterol) 0.0001 M, concentration(Cycloartenol) 5e-06 to 0.0002 M, concentration(S-Adenosyl-L-methionine) 5e-05 M
  S-Adenosyl-L-methionine + Cycloartenol => S-Adenosyl-L-homocysteine + 24-Methylenecycloartanol; rate law Noncompetitive product inhibition; recombinant; pH 7.5, 35 °C; concentration(Cycloartenol) 5e-06 to 0.0002 M, concentration(S-Adenosyl-L-homocysteine) 1e-05 to 0.0001 M, concentration(S-Adenosyl-L-methionine) 2.5e-05 M, Ki(S-Adenosyl-L-homocysteine) 4.7e-05 ± 4e-06 M
  S-Adenosyl-L-methionine + Cycloartenol => S-Adenosyl-L-homocysteine + 24-Methylenecycloartanol; rate law Noncompetitive product inhibition; recombinant; pH 7.5, 35 °C; concentration(S-Adenosyl-L-homocysteine) 1e-05 to 0.0001 M, concentration(S-Adenosyl-L-methionine) 5e-06 to 0.0002 M, concentration(Cycloartenol) 2e-05 M, Ki(S-Adenosyl-L-homocysteine) 5.6e-05 ± 6e-06 M
  S-Adenosyl-L-methionine + Cycloartenol => S-Adenosyl-L-homocysteine + 24-Methylenecycloartanol; rate law Noncompetitive product inhibition; recombinant; pH 7.5, 35 °C; Ki(24-Methylenecycloartanol) 0.000171 ± 1.9e-05 M, concentration(24-Methylenecycloartanol) 5e-05 to 0.00015 M, concentration(S-Adenosyl-L-methionine) 2.5e-05 M, concentration(Cycloartenol) 5e-06 to 0.0002 M
  S-Adenosyl-L-methionine + Cycloartenol => 24-Methylenecycloartanol + S-Adenosyl-L-homocysteine; rate law Competitive product inhibition; recombinant; pH 7.5, 35 °C; concentration(Cycloartenol) 2e-05 M, concentration(S-Adenosyl-L-methionine) 5e-06 to 0.0002 M, concentration(24-Methylenecycloartanol) 5e-05 to 0.00015 M, Ki(24-Methylenecycloartanol) 9e-06 ± 1.2e-05 M
  Cycloartenol + S-Adenosyl-L-methionine => S-Adenosyl-L-homocysteine + 24-Methylenecycloartanol; inhibited by Cyclolaudenol; rate law Competitive inhibition; recombinant; pH 7.5, 35 °C; concentration(Cycloartenol) 5e-06 to 0.0002 M, concentration(S-Adenosyl-L-methionine) 5e-05 M, concentration(Cyclolaudenol) 1e-05 to 0.0001 M, Ki(Cyclolaudenol) 7e-06 ± 3e-06 M
  Cycloartenol + S-Adenosyl-L-methionine => 24-Methylenecycloartanol + S-Adenosyl-L-homocysteine; inhibited by Cyclolaudenol; rate law Uncompetitive inhibition; recombinant; pH 7.5, 35 °C; concentration(Cycloartenol) 5e-05 M, concentration(S-Adenosyl-L-methionine) 5e-06 to 0.0002 M, Ki(Cyclolaudenol) 9e-06 ± 1e-06 M, concentration(Cyclolaudenol) 6e-06 to 5.8e-05 M
  S-Adenosyl-L-methionine + Cycloartenol => 24-Methylenecycloartanol + S-Adenosyl-L-homocysteine; inhibited by 25-Azacycloartanol; rate law Noncompetitive inhibition; recombinant; pH 7.5, 35 °C; Ki(25-Azacycloartanol) 4e-08 ± 5e-09 M, concentration(25-Azacycloartanol) 1e-08 to 1e-07 M, concentration(Cycloartenol) 5e-06 to 0.0002 M, concentration(S-Adenosyl-L-methionine) 5e-05 M
  S-Adenosyl-L-methionine + Cycloartenol => 24-Methylenecycloartanol + S-Adenosyl-L-homocysteine; inhibited by 25-Azacycloartanol; rate law Uncompetitive inhibition; recombinant; pH 7.5, 35 °C; Ki(25-Azacycloartanol) 1e-07 ± 2e-08 M, concentration(25-Azacycloartanol) 1e-08 to 1e-07 M, concentration(Cycloartenol) 5e-05 M, concentration(S-Adenosyl-L-methionine) 5e-06 to 0.0002 M
  Cycloartenol + S-Adenosyl-L-methionine => S-Adenosyl-L-homocysteine + 24-Methylenecycloartanol; rate law Sequential; recombinant; pH 7.5, 35 °C; Kd(S-Adenosyl-L-methionine) 2e-06 ± 5e-07 M, kcat 0.02 s^-1, Km(S-Adenosyl-L-methionine) 3.2e-05 M, concentration(S-Adenosyl-L-methionine) 2e-05 to 0.0001 M, Km(Cycloartenol) 3e-05 M, Vmax 1.133e-11 mol/s, concentration(Cycloartenol) 1e-05 to 5e-05 M